Text mining of the figure suggests these Homo sapiens genes: YTHDF2, C5AR1, AURKA, WTAP, DROSHA, IGF2BP2, SMC1A, ENO1, CDH1, METTL14, CTNNB1, CDH2, STC1, METTL3, IGF2BP1, KRT7, FTO, YTHDF1, ALKBH5, GJA1, ST6GALNAC5, IGF2BP3, YTHDF3

Caption: Diagram summarizing RNA modification regulators in the pathogensis of BCSC, metastasis, EMT, glycosis and immune escape of breast caner. BCSC: Binding of AURKA to DROSHA transcripts induced by IGF2BP2 to enhance BCSC stemness, meanwhile DROSHA interacted with β-catenin to contribute to the BCSC property by activating STC1. ALKBH5 or ZNF21 increased Nanog and KLF4 mRNA expression by m6A methylation, which led to pluripotency of breast cancer under hypoxic condition. The Lnc RNA KB-1980E6.3 facilitated BCSC self-renewal by IGF2BP1/c-Myc axis under hypoxic condition. Metastasis:YTHDF3 enhanced translation of ST6GALNAC5, GJA1, EGFR and VEFG to promote breast cancer metastasis to the brain. METTL3 and FTO promoted lung metastasis of breast cancer by KRT7 via suppressing YTHDF1/eEf1 complex and increasing IGF2BP1/HuR complex. EMT: YTHDF2 induced EMT by activating MAPK pathway. KIAA1429 promoted EMT by SMC1A/SNAIL in breast cancer. Glysosis: C5aR1-positive neutrophils secreted IL-1β and TNFα to synergistically activate ERK1/2, which resulted in the stabilizing WTAP to affect the glycolysis of breast cancer via ENO1. Immune surveillance: METTL3 upregulate PD-L1 via IGF2BP3 by m6A-dependent manner to modulate immune escape and T cell exhausition in breast cancer.
Paper: The Key Role of RNA Modification in Breast Cancer. Yang Liu, et al. Front Cell Dev Biol. 2022;10:885133. PMC9198488, F2
Pathway figure: Key Role of RNA Modification in Breast Cancer
